A biochemical reaction

Equation:
(2E,6E)-Farnesol + CTP <=> trans,trans-Farnesyl phosphate + CDP

Compounds:
CTP (C00063, C9H16N3O14P3)
CDP (C00112, C9H15N3O11P2)
(2E,6E)-Farnesol (C01126, C15H26O)
trans,trans-Farnesyl phosphate (C20121, C15H27O4P)

Substrate-product pairs:
CTP / CDP (RC00002)
(2E,6E)-Farnesol / trans,trans-Farnesyl phosphate (RC00017)

Pathways:
Terpenoid backbone biosynthesis (map00900)
Biosynthesis of secondary metabolites (map01110)

This reaction is CTP:2-trans,6-trans-farnesol O-phosphotransferase.
KEGG reaction R09849

Enzymes:
farnesol kinase (EC 2.7.1.216)

Orthologs:
farnesol kinase (FOLK, K15892): Arabidopsis FOLK

Comment:
farnesol kinase
ATP, GTP and UTP can act as phosphate-donor

Cross-references:
RHEA: 51683
